Pathway figure: Aging signal of C
Paper: Disentangling the aging gene expression network of termite queens. José Manuel Monroy Kuhn, et al. BMC Genomics. 2021;22:339. PMC8114706, F7
Candidate Homo sapiens genes, from OCR of the figure and alias matching: TSC1, TSC2, SIRT1, HDAC6, RHEB, WDR24, MYC, EIF4E, EIF4B, PDCD4, EEF2K, EEF2
Candidate Mus musculus genes, from OCR of the figure and alias matching: Tsc1, Tsc2, tor, Sirt1, Hdac6, Rheb, Wdr24, Myc, Eif4e, Eif4b, Pdcd4, Eef2k, Eef2

Caption: Aging signal of C. secundus queens in relation to known aging pathways. Shown are simplified IIS (insulin/insulin-like growth factor signaling; blue), TOR (target of rapamycin; green), and ecdysone (brown) pathways and their interactions with an emphasis on (a) ecdysone biosynthesis and (b) protein synthesis and degradation. Red encircled genes were members of the old subnetwork, and thus highly expressed in old queens. Important genes that regulate protein synthesis and degradation are depicted in white. In short, the TOR pathway controls cell growth and metabolism in response to amino acid availability. It is generally composed of two main complexes: TORC1 and TORC2 []. Activation of TORC1 promotes mRNA translation, for instance, via S6K /eIF4B / eIF-4a and 4E-BP / eIF4E. Additionally, active TORC1 inhibits autophagy by targeting upstream components necessary for autophagy activation, like Atg1. TOR interacts with IIS, which also regulates multiple physiological functions, including aging. Generally, an active IIS pathway can activate the TORC1 complex via phosphorylation and inactivation of Tsc2 by AKT. AKT inhibits the transcription factor foxo via phosphorylation, which results in the inhibition of transcription of many downstream genes, e.g. involved in lifespan extension, stress response and autophagy. Stress induced Cnc can activate TORC1 in a positive feedback loop (big dashed arrow). It may be responsible for the simultaneous upregulation of protein synthesis and degradation. For more information, see text. Figures are adapted after [–]
